Irani2015 - Genome-scale metabolic model of P.pastoris N-glycosylation (BioModels BIOMD0000001096): Transport of FAB
Organism: Komagataella pastoris
2 reactions.

1. Extracellular transport of FAB (r1338)
   FAB [cytosol] => FAB [extracellular]

Boundary reactions, extracellular, leaves the system: FAB.